S-adenosyl-L-methionine biosynthesis in Acinetobacter baylyi (strain ATCC 33305 / BD413 / ADP1)

Class: Amino-acid biosynthesis

Sub-pathway: S-adenosyl-L-methionine from L-methionine
Step 1 of 1: S-adenosylmethionine synthase, gene metK (ACIAD2037), UniProt Q6FAQ6, EC 2.5.1.6
  L-methionine + ATP + H2O = S-adenosyl-L-methionine + phosphate + diphosphate [RHEA:21080]
  Cofactors: Mg(2+), K(+)
  Location: Cytoplasm
  Function: Catalyzes the formation of S-adenosylmethionine (AdoMet) from methionine and ATP. The overall synthetic reaction is composed of two sequential steps, AdoMet formation and the subsequent tripolyphosphate hydrolysis which occurs prior to release of AdoMet from the enzyme.
  Evidence for the pathway: by sequence model
